Pathway figure: S1PRs may mediate intestinal angiogenesis of IBD by regulating ROS, ER stress, glycolysis and VEGF signal pathway
Paper: Role of sphingosine‐1‐phosphate receptors in vascular injury of inflammatory bowel disease. Xuewen Wang, et al. J Cell Mol Med. 2021 Mar;25(6):2740-2749. PMC7957208, F2
